Pathway figure: NAD+ metabolism: Bioenergetics, signaling and manipulation for therapy
Paper: NAD+ metabolism: Bioenergetics, signaling and manipulation for therapy. Yue Yang, et al. Biochim Biophys Acta. ;1864(12):1787-1800. PMC5521000, F6
Candidate Homo sapiens genes, from OCR of the figure and alias matching: CPSF4, TYRP1, CD38

Caption: Depiction of how different NAD precursors are transported into cells via identified or putative transport systems in cell membranes (embedded cylindrical domains). As can be visualized by the figure, networks of biosynthetic pathways converge to two main NAD biosynthetic intermediates, namely NaMN and NMN. NAD itself provides an action point for several other downstream processes, including biosynthesis of NADP/NADPH and for signaling processes, which regenerates nicotinamide for the core nicotinamide recycling pathway.
